Category: Sarcoglycan beta/delta/gamma/zeta
Organism: Homo sapiens
Source: UniProt family, family

Members (4):
1. SGCB, SGCD, SGCG, SGCZ